Wnk4 mouse 1
Organism: Mus musculus
Type: Gene Ontology causal activity model
Gene products: Agt, Agtr1a, Ang2, Cul3, Foxa2, Gli2, Kcnj10, Klhl2, Klhl3, Nfkb1, Nr3c2, Osr1, Oxsr1, Sgk1, Slc12a2, Slc12a3, Slc12a6, Slc12a7, Sox9, Stk39, Trpv5, Wnk1, Wnk4

Activities:
1. activity of Stk39 [PMID 31736353]
   occurs in: cell body [PMID 31736353]
   part of: cellular response to potassium ion [PMID 31736353]

2. activity of Kcnj10 [PMID 31736353]
   occurs in: distal convoluted tubule [PMID 31736353]
   part of: cellular response to potassium ion [PMID 31736353]

3. activity of Wnk4 [PMID 22114204, PMID 24655003, PMID 24761002, PMID 28743496, PMID 31736353, PMID 31786261]
   part of: protein phosphorylation [PMID 22114204, PMID 24655003, PMID 24761002, PMID 28743496, PMID 31736353, PMID 31786261]

4. activity of Stk39 [PMID 31736353]
   occurs in: apical plasma membrane [PMID 31736353]

5. activity of Wnk4 [PMID 31736353]
   occurs in: cell body [PMID 31736353]

6. activity of Wnk4 [PMID 24026181, PMID 24655003, PMID 25113964, PMID 28365586, PMID 31736353]
   part of: sodium ion transmembrane transport [PMID 24026181, PMID 24655003, PMID 25113964, PMID 28365586, PMID 31736353]

7. activity of Stk39 [PMID 31736353]
   part of: sodium ion transmembrane transport [PMID 31736353]

8. activity of Osr1 [PMID 31736353]
   part of: sodium ion transmembrane transport [PMID 31736353]

9. activity of Wnk4 [PMID 31496133]
   part of: calcium ion homeostasis [PMID 31496133]

10. activity of Wnk4 [PMID 31496133]
   part of: cellular response to xenobiotic stimulus [PMID 31496133]

11. activity of Wnk4 [PMID 31496133]
   part of: gene expression (input Trpv5) [PMID 31496133]

12. activity of Slc12a2 [PMID 31786261]
   part of: cellular response to lipopolysaccharide (occurs in macrophage) [PMID 31786261]

13. activity of Nfkb1 [PMID 31786261]
   part of: cellular response to lipopolysaccharide (occurs in macrophage) [PMID 31786261]

14. activity of Wnk4 [PMID 31786261]
   part of: inflammatory response [PMID 31786261]

15. activity of Stk39 [PMID 31786261]
   part of: inflammatory response [PMID 31786261]

16. activity of Stk39 [PMID 24761002, PMID 31786261]
   part of: protein phosphorylation [PMID 24761002, PMID 31786261]

17. activity of Wnk4 [PMID 31786261]
   part of: macrophage activation [PMID 31786261]

18. activity of Stk39 [PMID 31786261]
   part of: macrophage activation [PMID 31786261]

19. activity of Wnk1 [PMID 25113964]
   part of: potassium ion homeostasis [PMID 25113964]

20. activity of Wnk1 [PMID 25113964]
   part of: regulation of sodium ion transmembrane transport [PMID 25113964]

21. activity of Wnk1 [PMID 25113964]
   part of: regulation of blood pressure [PMID 25113964]

22. activity of Wnk1 [PMID 25113964]
   part of: sodium ion transmembrane transport [PMID 25113964]

23. activity of Wnk4 [PMID 22550170, PMID 24761002, PMID 28314693]
   part of: response to dietary excess [PMID 22550170, PMID 24761002, PMID 28314693]

24. activity of Wnk4 [PMID 22114204, PMID 22550170, PMID 23576762, PMID 24206662, PMID 24655003, PMID 28314693, PMID 28365586, PMID 28743496]
   part of: gene expression [PMID 22114204, PMID 22550170, PMID 23576762, PMID 24206662, PMID 24655003, PMID 28314693, PMID 28365586, PMID 28743496]

25. activity of Wnk4 [PMID 28365586]
   part of: potassium ion transmembrane transport [PMID 28365586]

26. activity of Wnk4 [PMID 30765526]
   part of: intracellular chloride ion homeostasis [PMID 30765526]

27. chloride ion binding, enabled by Wnk4 [PMID 30765526]
   part of: negative regulation of protein kinase activity [PMID 30765526]

28. activity of Wnk4 [PMID 29921588]
   part of: regulation of protein kinase activity [PMID 29921588]

29. activity of Stk39 [PMID 29459793]
   part of: intracellular chloride ion homeostasis [PMID 29459793]

30. activity of Gli2 [PMID 29659575]
   part of: gene expression [PMID 29659575]

31. activity of Sox9 [PMID 29659575]
   part of: gene expression [PMID 29659575]

32. activity of Foxa2 [PMID 29659575]
   part of: gene expression [PMID 29659575]

33. activity of Klhl3 [PMID 23576762, PMID 24821705, PMID 28743496]
   part of: gene expression [PMID 23576762, PMID 24821705, PMID 28743496]

34. activity of Klhl3 [PMID 24821705, PMID 28743496]
   part of: protein phosphorylation [PMID 24821705, PMID 28743496]

35. activity of Klhl2 [PMID 28414128]
   part of: protein catabolic process [PMID 28414128]

36. activity of Wnk4 [PMID 28096417]
   part of: activation of protein kinase activity [PMID 28096417]

37. activity of Ang2 [PMID 25313067, PMID 28096417]
   part of: gene expression [PMID 25313067, PMID 28096417]

38. activity of Ang2 [PMID 25313067, PMID 28096417]
   part of: protein phosphorylation [PMID 25313067, PMID 28096417]

39. protein binding, enabled by Cul3 [PMID 25250572]
   part of: biological_process [PMID 25250572]

40. activity of Cul3 [PMID 25250572]
   part of: protein ubiquitination [PMID 25250572]

41. activity of Cul3 [PMID 25250572]
   part of: gene expression [PMID 25250572]

42. activity of Cul3 [PMID 25250572]
   part of: protein catabolic process [PMID 25250572]

43. activity of Cul3 [PMID 25250572]
   part of: kidney development [PMID 25250572]

44. protein binding, enabled by Wnk4 [PMID 23576762, PMID 24821705, PMID 25250572, PMID 25313067]
   part of: biological_process [PMID 23576762, PMID 24821705, PMID 25250572, PMID 25313067]

45. protein binding, enabled by Klhl3 [PMID 23576762, PMID 24821705, PMID 25250572, PMID 25313067]
   part of: biological_process [PMID 23576762, PMID 24821705, PMID 25250572, PMID 25313067]

46. activity of Cul3 [PMID 25250572]
   part of: inflammatory response [PMID 25250572]

47. activity of Ang2 [PMID 25313067]
   part of: angiotensin-activated signaling pathway [PMID 25313067]

48. activity of Klhl3 [PMID 23576762, PMID 25313067]
   part of: protein catabolic process [PMID 23576762, PMID 25313067]

49. activity of Ang2 [PMID 25313067]
   part of: renal absorption [PMID 25313067]

50. activity of Klhl3 [PMID 24821705]
   part of: renal absorption [PMID 24821705]

51. activity of Klhl3 [PMID 24821705]
   part of: potassium ion homeostasis [PMID 24821705]

52. activity of Klhl3 [PMID 24821705]
   part of: metabolic process [PMID 24821705]

53. protein binding, enabled by Wnk1 [PMID 23576762, PMID 24821705]
   part of: biological_process [PMID 23576762, PMID 24821705]

54. activity of Stk39 [PMID 24761002]
   part of: response to dietary excess [PMID 24761002]

55. activity of Wnk4 [PMID 24039833]
   part of: response to aldosterone [PMID 24039833]

56. activity of Stk39 [PMID 24039833]
   part of: response to aldosterone [PMID 24039833]

57. activity of Wnk4 [PMID 24039833]
   part of: response to xenobiotic stimulus [PMID 24039833]

58. activity of Oxsr1 [PMID 24039833]
   part of: response to xenobiotic stimulus [PMID 24039833]

59. activity of Nr3c2 [PMID 24206662]
   part of: regulation of blood volume by renal aldosterone [PMID 24206662]

60. activity of Nr3c2 [PMID 24206662]
   part of: potassium ion homeostasis [PMID 24206662]

61. activity of Agtr1a [PMID 24206662]
   part of: protein phosphorylation [PMID 24206662]

62. activity of Agtr1a [PMID 24206662]
   part of: gene expression [PMID 24206662]

63. activity of Nr3c2 [PMID 24206662]
   part of: angiotensin-activated signaling pathway [PMID 24206662]

64. activity of Nr3c2 [PMID 24206662]
   part of: signal transduction [PMID 24206662]

65. activity of Nr3c2 [PMID 24206662]
   part of: regulation of potassium:proton exchanging ATPase activity [PMID 24206662]

66. activity of Slc12a3 [PMID 24026181]
   part of: sodium ion transmembrane transport [PMID 24026181]

67. activity of Slc12a6 [PMID 24089410]
   part of: cellular response to glucose stimulus [PMID 24089410]

68. activity of Slc12a7 [PMID 24089410]
   part of: cellular response to glucose stimulus [PMID 24089410]

69. activity of Klhl3 [PMID 23576762]
   part of: protein polyubiquitination [PMID 23576762]

70. activity of Klhl3 [PMID 23576762]
   part of: monoatomic ion homeostasis [PMID 23576762]

71. activity of Wnk4 [PMID 23576762]
   part of: monoatomic ion homeostasis [PMID 23576762]

72. activity of Slc12a3 [PMID 22846565]
   part of: response to salt [PMID 22846565]

73. activity of Agt [PMID 22550170]
   part of: aldosterone secretion [PMID 22550170]

74. activity of Wnk4 [PMID 22550170]
   part of: aldosterone secretion [PMID 22550170]

75. activity of Wnk4 [PMID 21486947]
   part of: signal transduction [PMID 21486947]

76. activity of Wnk4 [PMID 22114204]
   part of: ERK1 and ERK2 cascade [PMID 22114204]

77. activity of Slc12a3 [PMID 19690383]
   part of: response to aldosterone [PMID 19690383]

78. activity of Sgk1 [PMID 19690383]
   part of: signal transduction [PMID 19690383]

79. activity of Wnk1 [PMID 25113964]